EC 1.1.1.77: lactaldehyde reductase (BRENDA)
Reaction: (R)[or (S)]-propane-1,2-diol + NAD+ = (R)[or (S)]-lactaldehyde + NADH + H+
Class: Oxidoreductases > Acting on the CH-OH group of donors > With NAD+ or NADP+ as acceptor
Synonyms: L-lactaldehyde:propanediol oxidoreductase, Propanediol oxidoreductase, propanediol:nicotinamide adenine dinucleotide (NAD) oxidoreductase
BRENDA pathways: L-lactaldehyde degradation; ethanol fermentation; lipid metabolism; propanol degradation
KEGG pathways: Biosynthesis of secondary metabolites; Fatty acid degradation; Glycolysis / Gluconeogenesis; Glyoxylate and dicarboxylate metabolism; Microbial metabolism in diverse environments; Propanoate metabolism; Pyruvate metabolism
MetaCyc pathways: (S)-propane-1,2-diol degradation; L-lactaldehyde degradation (anaerobic); acetaldehyde biosynthesis I; acetylene degradation (anaerobic); cytidine-5'-diphosphate-glycerol biosynthesis; ethanol degradation I; ethanol degradation II; ethanolamine utilization; ethylene glycol degradation; heterolactic fermentation; methylglyoxal degradation VI; mixed acid fermentation; pyruvate fermentation to ethanol I; pyruvate fermentation to ethanol II; pyruvate fermentation to ethanol III; superpathway of fermentation (Chlamydomonas reinhardtii)

Protein:
- Lacrimispora sphenoides, Rattus norvegicus, Microcyclus eburneus, Paenibacillus macerans, Escherichia coli [Tran-Din 1985, Ting 1965, Kawagishi 1980, Weimer 1984, Boronat 1979, Hacking 1976, Hacking 1978, Cocks 1974, Boronat 1981, Cabiscol 1992]
- gene rhaO; Bacteroides thetaiotaomicron, Bacteroides thetaiotaomicron VPI-5482 [Patel 2008]

Natural substrates and products:
- (S)-propane-1,2-diol + NAD+ -> (S)-lactaldehyde + NADH (Embden-Meyerhof pathway for 6-deoxyhexose catabolism); Paenibacillus macerans [Weimer 1984]
- (S)-propane-1,2-diol + NAD+ -> (S)-lactaldehyde + NADH (aerobically only mutant, strain 3 and 430, are capable of growth on 1,2-propanediol); Escherichia coli [Hacking 1976, Hacking 1978]
- (S)-propane-1,2-diol + NAD+ -> (S)-lactaldehyde + NADH (anaerobically lactaldehyde is reduced to propane-1,2-diol in the L-fucose and L-rhamnose metabolism); Escherichia coli [Hacking 1976, Boronat 1981]
- (S)-propane-1,2-diol + NAD+ -> (S)-lactaldehyde + NADH (in the fermentative metabolism 1,2-propanediol is formed under phosphate limitation via the methylglyoxal by-pass); Lacrimispora sphenoides [Tran-Din 1985]
- (S)-propane-1,2-diol + NAD+ <=> (S)-lactaldehyde + NADH; Escherichia coli [Boronat 1979]
- L-1,2-propanediol + NAD+ -> L-lactaldehyde + NADH + H+; Bacteroides thetaiotaomicron, Bacteroides thetaiotaomicron VPI-5482 [Patel 2008]

Substrates and products:
- (R)-propane-1,2-diol + NAD+ -> (R)-lactaldehyde + NADH; Lacrimispora sphenoides, Microcyclus eburneus, Paenibacillus macerans, Escherichia coli [Tran-Din 1985, Kawagishi 1980, Weimer 1984, Hacking 1976, Hacking 1978, Cocks 1974, Cabiscol 1992]
- (R)-propane-1,2-diol + NAD+ -> (R)-lactaldehyde + NADH (acts only on L-isomer); Escherichia coli [Boronat 1979, Boronat 1981]
- (R)-propane-1,2-diol + NAD+ <=> (R)-lactaldehyde + NADH (utilizes D- and L-lactaldehyde in the reverse direction equally well); Rattus norvegicus [Ting 1965]
- (S)-propane-1,2-diol + NAD+ -> (S)-lactaldehyde + NADH; Microcyclus eburneus, Paenibacillus macerans [Kawagishi 1980, Weimer 1984]
- (S)-propane-1,2-diol + NAD+ -> (S)-lactaldehyde + NADH (only L-propane-1,2-diol is oxidized); Escherichia coli [Boronat 1979]
- (S)-propane-1,2-diol + NAD+ <=> (S)-lactaldehyde + NADH; Rattus norvegicus [Ting 1965]
- DL-1,2-propanediol + NAD+ <=> DL-lactaldehyde + NADH + H+; Rattus norvegicus [Ting 1965]
- DL-lactaldehyde + NADH + H+ <=> DL-1,2-propanediol + NAD+; Rattus norvegicus [Ting 1965]
- ethanol + NAD+ <=> acetaldehyde + NADH; Rattus norvegicus, Escherichia coli [Ting 1965, Boronat 1979]
- ethylene glycol + NAD+ <=> glycolaldehyde + NADH + H+; Escherichia coli [Boronat 1979]
- glycerol + NAD+ <=> DL-glyceraldehyde + NADH; Escherichia coli [Boronat 1979]
- propanol + NAD+ <=> propionaldehyde + NADH; Escherichia coli [Boronat 1979]

Cofactors:
- NAD+; Lacrimispora sphenoides, Rattus norvegicus, Microcyclus eburneus, Paenibacillus macerans, Escherichia coli, Bacteroides thetaiotaomicron [Tran-Din 1985, Ting 1965, Kawagishi 1980, Weimer 1984, Boronat 1979, Hacking 1976, Hacking 1978, Cocks 1974, Boronat 1981, Cabiscol 1992, Patel 2008]
- NADH; Rattus norvegicus, Escherichia coli [Ting 1965, Boronat 1979]
- NADP+ (cell extracts also contain lactaldehyde reductase activity which utilizes either NADH or NADPH as electron donor); Paenibacillus macerans [Weimer 1984]
- NADP+ (one tenth of the activity as with NAD+); Rattus norvegicus [Ting 1965]

Inhibitors (-):
- ascorbate (0.025 mM FeCl3 and 0.035 mM ascorbate causes a 90% enzyme inactivation after 120 min = inactivation of metal-catalyzed oxidation; several amino-acids prevent the inactivation; under aerobic conditions 0.025 mM FeCl3 causes a 50% enzyme inactivation after 120 min); Escherichia coli [Cabiscol 1992]
- Fe2+ (under anaerobic conditions 0.01 mM Fe2+ and 0.1 mM H2O2 had the effect of 85% enzyme inactivation after 2 min, with addition of 0.0001 mM catalase the inactivation is only 25% after 2 min and with addition of 0.01 mM superoxide dismutase instead of catalse the inactivation is again 82% after 2 min); Escherichia coli [Cabiscol 1992]
- Fe3+ (0.025 mM FeCl3 and 0.035 mM ascorbate causes a 90% enzyme inactivation after 120 min = inactivation of metal-catalyzed oxidation; several amino-acids prevent the inactivation; under aerobic conditions 0.025 mM FeCl3 causes a 50% enzyme inactivation after 120 min); Escherichia coli [Cabiscol 1992]
- H2O2 (under anaerobic conditions 0.01 mM Fe2+ and 0.1 mM H2O2 had the effect of 85% enzyme inactivation after 2 min, with addition of 0.0001 mM catalase the inactivation is only 25% after 2 min and with addition of 0.01 mM superoxide dismutase instead of catalse the inactivation is again 82% after 2 min); Escherichia coli [Cabiscol 1992]
- iodoacetate; Rattus norvegicus [Ting 1965]
- L-1,2-propanediol (above 25 mM: substrate inhibition); Escherichia coli [Boronat 1979]
- N-ethylmaleimide; Rattus norvegicus [Ting 1965]
- p-chloromercuribenzoate; Rattus norvegicus [Ting 1965]

KM:
- 0.035 mM for L-lactaldehyde (pH 7.0); Escherichia coli [Boronat 1979]
- 0.065 mM for acetaldehyde; Rattus norvegicus [Ting 1965]
- 0.26 mM for ethanol; Rattus norvegicus [Ting 1965]
- 0.56 mM for DL-lactaldehyde; Rattus norvegicus [Ting 1965]
- 1.25 mM for L-1,2-propanediol (pH 9.5); Escherichia coli [Boronat 1979]
- 11 mM for DL-1,2-Propanediol; Rattus norvegicus [Ting 1965]

Specific activity:
- 36.6 µmol/min/mg; Microcyclus eburneus [Kawagishi 1980]

Source tissue:
- brain; Rattus norvegicus [Ting 1965]
- heart; Rattus norvegicus [Ting 1965]
- liver; Rattus norvegicus [Ting 1965]
- lung; Rattus norvegicus [Ting 1965]
- skeletal muscle; Rattus norvegicus [Ting 1965]
- spleen; Rattus norvegicus [Ting 1965]

Variants:
- a rhaO knockout mutant produces reduced levels of L-1,2-propanediol during growth in rhamnose, the mutant cannot utilise rhamnose as the sole carbon source but grows normally on glucose; Bacteroides thetaiotaomicron [Patel 2008]

Subunits:
- dimer (2 * 39000, SDS-PAGE); Escherichia coli [Boronat 1979]
- tetramer (4 * 38000, SDS-PAGE); Microcyclus eburneus [Kawagishi 1980]

Molecular weight:
- 155000 Da (gel filtration on Sephadex G-200); Microcyclus eburneus [Kawagishi 1980]
- 38000 Da (4 * 38000, SDS-PAGE); Microcyclus eburneus [Kawagishi 1980]
- 39000 Da (2 * 39000, SDS-PAGE); Escherichia coli [Boronat 1979]
- 76000 Da (gel permeation chromatography on a calibrated column of Ultrogel AcA 34 under denaturating conditions); Escherichia coli [Boronat 1979]

pH optimum:
- 6.5; Rattus norvegicus [Ting 1965]
- 6.5 (reduction of L-lactaldehyde); Escherichia coli [Boronat 1979]
- 9.5 (dehydrogenation of L-1,2-propanediol); Escherichia coli [Boronat 1979]

pH range:
- 4.5-10 (reduction of lactaldehyde, pH 4.5: 50% of reductase activity maximum, pH 10: 10% of reductase activity maximum); Escherichia coli [Boronat 1979]
- 6-7.8 (reduction of DL-lactaldehyde, pH 6: 50% of reductase activity maximum, pH 7.8: 45% of reductase activity maximum); Rattus norvegicus [Ting 1965]
- 8-11 (dehydrogenation of 1,2-propanediol, pH 8: 10% of dehydrogenase activity maximum, pH 11: 65% of dehydrogenase activity maximum); Escherichia coli [Boronat 1979]

Temperature optimum:
- 25 °C (enzyme assay performed at this temperature); Escherichia coli [Boronat 1981]
- 30 °C (enzyme assay performed at this temperature); Lacrimispora sphenoides [Tran-Din 1985]
- 43 °C (enzyme assay performed at this temperature); Paenibacillus macerans [Weimer 1984]

Temperature range:
- 25-43 °C (optimal temperature for enzyme activity differs in various organisms); Lacrimispora sphenoides, Paenibacillus macerans, Escherichia coli [Tran-Din 1985, Weimer 1984, Boronat 1981]

Cloning:
- gene rhaO, encoded in the rhaKIPAO gene cluster, expression analysis, transcriptional regulation of the rhaKIPAOR gene cluster, overview; Bacteroides thetaiotaomicron [Patel 2008]

Purification:
- crude extract, ammonium sulfate precipitation, heat treatment, ultrogel AcA 34 fractionation, DEAE-Sephadex column chromatography, second ultrogel AcA 34 fractionation; Escherichia coli [Boronat 1979]
- crude extract, protamine sulfate, ammonium sulfate, DEAE-Sephadex-25, hydroxylapatite, blue dextran polyacrylamide; Microcyclus eburneus [Kawagishi 1980]
- extraction, heat treatment, ammonium sulfate-fractionation, DEAE-cellulose and Alumina C; Rattus norvegicus [Ting 1965]

Application:
- synthesis (fermentation of L-rhamnose, L-fucose and D-fucose to a mixture of 1,2-propanediol, acetone, H2, CO2 and ethanol); Paenibacillus macerans [Weimer 1984]

References:
[Tran-Din 1985] Tran-Din, K.; Gottschalk, G. Formation of D(-)-1,2-propanediol and D(-)-lactate from glucose by Clostridium sphenoides under phosphate limitation (1985), Arch. Microbiol., 142, 87-92.
[Ting 1965] Ting, S.M.; Sellinger, O.Z.; Miller, O.N. The metabolism of lactaldehyde VI. The reduction of D- and L-lactaldehyde in rat liver (1965), Biochim. Biophys. Acta, 89, 217-225.
[Kawagishi 1980] Kawagishi, T.; Nishio, N.; Matsuno, R.; Kamikubo, T. Purification of NAD-dependent 1,2-propanediol dehydrogenating enzyme from Microcyclus eberneus (1980), Agric. Biol. Chem., 44, 949-950.
[Weimer 1984] Weimer, P.J. Fermentation of 6-deoxyhexoses by Bacillus macerans (1984), Appl. Environ. Microbiol., 47, 263-267.
[Boronat 1979] Boronat, A.; Aguilar,J. Rhamnose-induced propanediol oxidoreductase in Escherichia coli: purification, properties and comparison with the fucose-induced enzyme (1979), J. Bacteriol., 140, 320-326.
[Hacking 1976] Hacking, A.J.; Lin, E.C.C. Disruption of the fucose pathway as a consequence of genetic adaptation to propanediol as a carbon source in Escherichia coli (1976), J. Bacteriol., 126, 1166-1172.
[Hacking 1978] Hacking, A.J.; Aguilar, J.; Lin, E.C.C. Evolution of propanediol utilization in Escherichia coli: mutant with improved substrate-scavenging power (1978), J. Bacteriol., 136, 522-530.
[Cocks 1974] Cocks, G.T.; Aguilar, J.; Lin, E.C.C. Evolution of L-1,2-propanediol catabolism in Escherichia coli by recruitment of enzymes for L-fucose and L-lactate metabolism (1974), J. Bacteriol., 118, 83-88.
[Boronat 1981] Boronat, A.; Aguilar, J. Metabolism of L-fucose and L-rhamnose in Escherichia coli; differences in induction of propanediol oxidoreductase (1981), J. Bacteriol., 147, 181-185.
[Cabiscol 1992] Cabiscol, E.; Badia, J.; Baldoma, L.; Hidalgo, E.; Aguilar, J.; Ros, J. Inactivation of propanediol oxidoreductase of Escherichia coli by metal-catalyzed oxidation (1992), Biochim. Biophys. Acta, 1118, 155-160.
[Patel 2008] Patel, E.H.; Paul, L.V.; Patrick, S.; Abratt, V.R. Rhamnose catabolism in Bacteroides thetaiotaomicron is controlled by the positive transcriptional regulator RhaR (2008), Res. Microbiol., 159, 678-684.